# CSNK2A1 (casein kinase 2 alpha 1)

Organism: Oryctolagus cuniculus
Source: PhosphoSitePlus kinase-substrate dataset
Notation: residue and position, then seven residues on each side, with modifiable residues in lower case

Substrates (10):
- CACNA1C (calcium voltage-gated channel subunit alpha1 C): T1704 RAIsGDLtAEEELDK in CAC1F_C (in vitro, human kinase)
- CACNA1S (calcium voltage-gated channel subunit alpha1 S): T1579 RTIsGDLtAEEELER (in vitro, human kinase)
- CASQ1 (calsequestrin 1): T381 VLEGEINtEDDDDED in Calsequestrin (in vitro, human kinase)
- EEF1B2 (eukaryotic translation elongation factor 1 beta 2): S112 GsDDEEEsEEAKRLR in EF-1_beta_acid (in vitro, human kinase); S106 DDIDLFGsDDEEEsE in EF-1_beta_acid (in vitro, human kinase)
- EEF1D (eukaryotic translation elongation factor 1 delta): S162 DDIDLFGsDEEEDKE in EF-1_beta_acid (in vitro, human kinase)
- EIF2B5 (eukaryotic translation initiation factor 2B subunit epsilon): S718 KEAEEEssEDD____ in W2 (in vivo and in vitro, human kinase); S717 LKEAEEEssEDD___ in W2 (in vivo and in vitro, human kinase)
- FKBP4 (FKBP prolyl isomerase 4): T143 EFKGEDLtDDEDGGI (in vitro)
- GYS1 (glycogen synthase 1): S657 RHSsPHQsEDEEEPR in Glycogen_syn (in vitro, human kinase); S657 RHSsPHQsEDEEEPR in Glycogen_syn (in vitro)
- MYH13 (myosin heavy chain 13): S2 ______MssDAEMAI (in vitro); S3 _____MssDAEMAIF (in vitro)
- SLC9A3 (solute carrier family 9 member A3): S554 TEGERRGsLAFIRSP (in vivo, human kinase); S719 KERELELsDPEEAPD (in vivo and in vitro, human kinase)
